Coordinately up-regulated genes of WNT signaling pathway in HCV versus HIV
Differential regulation of cytotoxicity pathway discriminating between HIV, HCV mono- and co-infection identified by transcriptome profiling of PBMCs. Jing Qin Wu, et al. Virol J. 2015;12:4. PMC4312599, F5

Coordinately up-regulated genes of WNT signaling pathway in HCV versus HIV. The pathway figure is adapted from Kyoto Encyclopedia of Genes and Genomes (KEGG; http://www.genome.jp/kegg/). The proteins encoded by the coordinately up-regulated genes in the HCV group are highlighted in red.

Text mining of the figure suggests these Homo sapiens genes: NLK, CER1, CTNNB1, SMAD4, SMAD3, APC, BAMBI, SOST, SIAH1, SKP1, CUL1, RBX1, ROCK2, RHOA
